RAB18: pathway-derived functional interactions
Reactome functional interaction network. Organism: Homo sapiens.

RAB18 acts on [activation] ACTR10, ACTR1A, BICD1, CAPZA1, CAPZA2, CAPZA3, CAPZB, DCTN1, DCTN2, DCTN3, DCTN4, DCTN5, DCTN6, DYNC1H1, DYNC1I1, DYNC1I2, DYNC1LI1, DYNC1LI2, DYNLL1, DYNLL2, GALNT1, GALNT2, RAB6A.
RAB18 is acted on by [catalysis, same complex, shared input] RAB3GAP1, RAB3GAP2.
RAB18 is functionally linked, without direction, to [same complex] CHM, CHML, GDI1, GDI2.